Pleniradin
KEGG compound C09530

[Properties]
- Formula: C15H20O4
- Exact mass: 264.1362
- Mol weight: 264.32

[Classification]
- Phytochemical compounds > Terpenoids > Sesquiterpenoids (C15) > Guaianolide

[Cross-references]
- CAS: 25941-24-6
- PubChem: 11721
- KNApSAcK: C00003351
- NIKKAJI: J19.066G
